Organism: Homo sapiens
Source: GPCRdb, functional category of intercellular communication
Parent category: receptor

Members (3):
1. ADGRA1, ADGRA2, ADGRA3

Category: class b2 adhesion adhesion adgra